Bordbar2011_TissueSpecific-Hepatocyte_MetabolicNetwork (BioModels MODEL1111070001): Oxidative Phosphorylation
Organism: Homo sapiens
7 reactions and 126 genes.

1. ATP synthase, mitochondrial, EC 3.6.3.14
   4 H+ [cytoplasm] + ADP [mitochondrion] + Phosphate [mitochondrion] => ATP [mitochondrion] + 3 H+ [mitochondrion] + H2O [mitochondrion]
   Genes: (((NM_022745.2 or GNE [NM_001042546]) and NM_145691.3 and MT4509 and MT4508 and NM_001688.4 and (NM_001002027.1 or NM_005175.2) and (NM_006356.2 or NM_001003785.1) and NM_007100.2 and (NM_001003713.1 or NM_004889.2 or NM_001039178.1 or NM_001003714.1) and (NM_001003696.1 or NM_001003701.1 or NM_001003703.1 or NM_001685.4 or NM_001003697.1) and NM_006476.4 and (NM_015684.2 or NM_001003805.1 or NM_001003803.1) and NM_001697.2 and (NM_004046.4 or NM_001001937.1) and NM_001686.3 and (NM_001687.4 or NM_001001975.1) and (NM_006886.2 or NM_001001977.1) and (NM_001001973.1 or NM_005174.2)) or ((NM_022745.2 or GNE [NM_001042546]) and NM_145691.3 and MT4509 and MT4508 and NM_001688.4 and (NM_005176.5 or NM_001002031.2) and (NM_006356.2 or NM_001003785.1) and NM_007100.2 and (NM_001003713.1 or NM_004889.2 or NM_001039178.1 or NM_001003714.1) and (NM_001003696.1 or NM_001003701....

2. NADH dehydrogenase, mitochondrial
   5 H+ [mitochondrion] + NADH [mitochondrion] + Ubiquinone-10 [mitochondrion] => 4 H+ [cytoplasm] + NAD+ [mitochondrion] + Ubiquinol-10 [mitochondrion]
   Genes: ((NM_018838.3 and NM_015965.3 and MT4535 and MT4536 and MT4537 and MT4538 and MT4539 and MT4540 and MT4541 and NM_004541.2 and NM_004544.2 and NM_175614.2 and NM_002488.2 and NM_004542.1 and NM_002489.2 and NM_005000.2 and NM_002490.3 and NM_005001.1 and NM_014222.2 and NM_005002.3 and NM_005003.2 and NM_004545.3 and NM_004548.1 and NM_019056.2 and NM_004546.2 and NM_002491.1 and NM_004547.4 and NM_002492.2 and NM_182739.1 and NM_004146.4 and NM_005004.2 and NM_005005.1 and NM_002494.2 and NM_004549.3 and NM_005006.5 and NM_004550.3 and NM_004551.1 and NM_002495.1 and NM_004552.1 and NM_004553.3 and NM_024407.3 and NM_002496.1 and NM_007103.2 and NM_021074.1 and NM_021075.3) or (NM_018838.3 and NM_015965.3 and MT4535 and MT4536 and MT4537 and MT4538 and MT4539 and MT4540 and MT4541 and NM_004541.2 and NM_004544.2 and NM_175614.2 and NM_002488.2 and NM_004542.1 and N...

3. inorganic diphosphatase, EC 3.6.1.1
   H2O + Diphosphate => H+ + 2 Phosphate  (cytoplasm)
   Genes: NM_021129.3

4. inorganic pyrophosphatase, EC 3.6.1.1
   H2O + Diphosphate => H+ + 2 Phosphate  (mitochondrion)
   Genes: NM_176869.2 or NM_006903.4 or NM_001034191.1 or NM_176866.2 or NM_176867.3

5. succinate dehydrogenase cytochrome b
   FADH2 + Ubiquinone-10 <=> FAD + Ubiquinol-10  (mitochondrion)
   Genes: NM_001035512.1 or NM_001035513.1 or NM_001035511.1

6. cytochrome c oxidase (mitochondrial 4 protons/4 cyto)
   4 Ferrocytochrome c [mitochondrion] + 8 H+ [mitochondrion] + O2 [mitochondrion] => 4 H+ [cytoplasm] + 4 Ferricytochrome c [mitochondrion] + 2 H2O [mitochondrion]
   Genes: MT4512 and MT4513 and MT4514 and NM_001303.2 and (NM_004376.3 or NM_078470.2) and NM_005694.1 and (NM_001861.2 or NM_032609.2) and NM_004255.2 and NM_001862.2 and (NM_004373.2 or NM_005205.2) and (NM_001863.3 or NM_144613.4) and NM_004374.2 and (NM_001865.2 or NM_001864.2) and (NM_001866.2 or NM_130902.1) and NM_001867.2 and (NM_182971.1 or NM_004074.2)

7. ubiquinol-6 cytochrome c reductase, Complex III
   2 Ferricytochrome c [mitochondrion] + 2 H+ [mitochondrion] + Ubiquinol-10 [mitochondrion] => 4 H+ [cytoplasm] + 2 Ferrocytochrome c [mitochondrion] + Ubiquinone-10 [mitochondrion]
   Genes: (NM_013387.3 and NM_001916.2 and MT4519 and NM_006830.2 and NM_006294.2 and NM_003365.2 and NM_003366.2 and NM_006003.1 and NM_006004.2 and NM_014402.3) or (NM_001003684.1 and NM_001916.2 and MT4519 and NM_006830.2 and NM_006294.2 and NM_003365.2 and NM_003366.2 and NM_006003.1 and NM_006004.2 and NM_014402.3)